Text mining of the figure suggests these Mus musculus genes: Smad2, Smad3, Smad4

Caption: The canonical activin pathway. Activin binds to activin type II receptors resulting in phosphorylation of the C terminus of Smad2 (pSmad2C) or smad3 followed by nuclear translocation with co-receptor Smad4. Follistatin binds to activin preventing binding the type II receptor. Phosphorylation at the linker region of Smad2 or smad3 occurs downstream of cytoplasmic proteins such as RAS and nuclear proteins such as cyclin dependent kinases. The effector function of phosphorylated Smad2 is dependent on the site of phosphorylation; C terminus phosphorylation resulting in tumour growth suppression and linker phosphorylation resulting in tumour growth promotion.
Paper: The differential anti-tumour effects of zoledronic acid in breast cancer – evidence for a role of the activin signaling pathway. Caroline Wilson, et al. BMC Cancer. 2015;15:55. PMC4329195, F1
Pathway figure: Canonical activin pathway
